A biochemical reaction

Equation
alpha-D-Aldosyl beta-D-fructoside + D-Aldose <=> D-Aldose + alpha-D-Aldosyl beta-D-fructoside

Compounds
D-Aldose (C00737, C6H12O6)
alpha-D-Aldosyl beta-D-fructoside (C04219, C12H22O11)

Substrate-product pairs
D-Aldose / alpha-D-Aldosyl beta-D-fructoside (RC00077)

The reaction described above: alpha-D-aldosyl-beta-D-fructoside:aldose 1-beta-D-fructosyltransferase
KEGG reaction R04422

Enzymes
aldose beta-D-fructosyltransferase (EC 2.4.1.162)
